# ATP + 19-(4-Hydroxyphenyl)nonadecanoate <=> Diphosphate + 19-(4-Hydroxyphenyl)nonadecanoyl adenylate
KEGG reaction R11538

[Equation]
ATP + 19-(4-Hydroxyphenyl)nonadecanoate <=> Diphosphate + 19-(4-Hydroxyphenyl)nonadecanoyl adenylate

[Compounds]
* ATP (C00002, C10H16N5O13P3)
* Diphosphate (C00013, H4P2O7)
* 19-(4-Hydroxyphenyl)nonadecanoyl adenylate (C21447, C35H54N5O9P)
* 19-(4-Hydroxyphenyl)nonadecanoate (C21448, C25H42O3)

[Substrate-product pairs]
* 19-(4-Hydroxyphenyl)nonadecanoyl adenylate / 19-(4-Hydroxyphenyl)nonadecanoate (RC00043)

[Enzymes]
* 4-hydroxyphenylalkanoate adenylyltransferase FadD29 (EC 6.2.1.51)

[Orthologs]
* 4-hydroxyphenylalkanoate adenylyltransferase (fadD29, K21059)

[Comment]
* First step of the two-step reaction R11924 (R11538+R11925)

[Cross-references]
* RHEA: 49371
